# Cortex, lateral root primordium

Organism: Arabidopsis thaliana
Source: GreenCells
Tissue: lateral root primordium

Markers from single-cell data (lncRNA) (2):
- STRG.5095
- STRG.9305
